Organism: Homo sapiens
Source: CollecTRI
Content: signed transcription factor to target gene interactions collected from curated and text-mined resources

Activated targets (2):
- AMH (anti-Mullerian hormone): ExTRI, NTNU curated; PMID 12732652, 14689607
- VNN1 (vanin 1): Pavlidis2021; PMID 15590666

Repressed targets (1):
- MYOG (myogenin): ExTRI, NTNU curated; PMID 12782625

Targets with no sign in the literature, counted as activated by default (1):
- BEST1 (bestrophin 1): NTNU curated; PMID 20530484

Transcription factor: SOX8 (SRY-box transcription factor 8)
